# mmu-miR-224-5p

Organism: Mus musculus
Source: miRTarBase
Content: experimentally tested microRNA to target interactions; genes are those of the organism named

Repressed targets with strong evidence (7):
- Acsl4 (acyl-CoA synthetase long-chain family member 4): Luciferase reporter assay, Western blot (site AACUAUUUUCCAUAUUCAUAGUGACUUUUUAAGUAUUUGAG, AACUAUUUUCCAUAUUCAUAGUCUGAUUUUAAGUAUUUGAG); PMID 23665235
- Egr2 (early growth response 2): Luciferase reporter assay, Western blot (site UUUUGUGACUUAAAAGUGUUACCUUUGUAGU, UUUUGUCUGAUAAAAGUGUUACCUUUGUAGU); PMID 23665235
- Fth1 (ferritin heavy polypeptide 1): Immunohistochemistry (IHC), Luciferase reporter assay, qRT-PCR, Western blotting; PMID 33969020
- Npas4 (neuronal PAS domain protein 4): Luciferase reporter assay, qRT-PCR; PMID 24291638
- Ptx3 (pentraxin related gene): Luciferase reporter assay, qRT-PCR, Western blot; PMID 24470395; Luciferase reporter assay, qRT-PCR; PMID 24145127
- Snx12 (sorting nexin 12): Immunohistochemistry (IHC), Luciferase reporter assay, qRT-PCR, Western blotting; PMID 33969020
- Txnip (thioredoxin interacting protein): Luciferase reporter assay, Western blotting, qRT-PCR; PMID 33578393

Weak evidence from HITS-CLIP, PMID 21258322 (3):
- Dusp18 (dual specificity phosphatase 18)
- Prr3 (proline-rich polypeptide 3)
- Tmem179 (transmembrane protein 179)

Weak evidence from HITS-CLIP, PMID 23142080 (2):
Braf, Serpine1

Weak evidence from HITS-CLIP, PMID 23597149 (4):
- Ddx3x (DEAD box helicase 3, X-linked)
- Fermt2 (fermitin family member 2)
- Rnf41 (ring finger protein 41)
- Wars2 (tryptophanyl tRNA synthetase 2 (mitochondrial))

Weak evidence from HITS-CLIP, PMID 25083871 (1):
Nphp3
